D-glucarate degradation in Polaromonas naphthalenivorans (strain CJ2)

Class: Carbohydrate acid metabolism

Sub-pathway: 2,5-dioxopentanoate from D-glucarate
Step 2 of 2: Probable 5-dehydro-4-deoxyglucarate dehydratase, gene Pnap_1596, UniProt A1VMN2, EC 4.2.1.41
  5-dehydro-4-deoxy-D-glucarate + H(+) = 2,5-dioxopentanoate + CO2 + H2O [RHEA:24608]
  Evidence for the pathway: by sequence model
